A drug

Properties
- Formula: C19H15NO7. 2Na
- Exact mass: 415.0644
- Mol weight: 415.30

Efficacy
- Antiallergic

Class
- Anti-allergic agent
- DG01805  Mediator release inhibitor

Name of this drug: Nedocromil sodium (USAN)
KEGG drug D00527
Also called: Alocril (TN); Tilade (TN)

Classification
- Anatomical Therapeutic Chemical (ATC) classification > R RESPIRATORY SYSTEM > R01 NASAL PREPARATIONS > R01A DECONGESTANTS AND OTHER NASAL PREPARATIONS FOR TOPICAL USE > R01AC Antiallergic agents, excl. corticosteroids > R01AC07 Nedocromil
- Anatomical Therapeutic Chemical (ATC) classification > R RESPIRATORY SYSTEM > R03 DRUGS FOR OBSTRUCTIVE AIRWAY DISEASES > R03B OTHER DRUGS FOR OBSTRUCTIVE AIRWAY DISEASES, INHALANTS > R03BC Antiallergic agents, excl. corticosteroids > R03BC03 Nedocromil
- Anatomical Therapeutic Chemical (ATC) classification > S SENSORY ORGANS > S01 OPHTHALMOLOGICALS > S01G DECONGESTANTS AND ANTIALLERGICS > S01GX Other antiallergics > S01GX04 Nedocromil
- USP drug classification > Ophthalmic Agents > Ophthalmic Anti-allergy Agents > Mast Cell Stabilizer > Nedocromil
- Drug groups > Anti-allergic agent > DG01805  Mediator release inhibitor > DG01038  Nedocromil

Comment
- Cromoglicic acid derivative
- ATC code: R01AC07 R03BC03 S01GX04
- Chemical structure group: DG01038

Cross-references
- CAS: 69049-74-7
- PubChem: 7847593
- ChEBI: 7493
- LigandBox: D00527
- J-GLOBAL: J357.902F
